Pathway: protoheme biosynthesis
Organism: Escherichia coli O6:K15:H31 (strain 536 / UPEC)

Class: Porphyrin-containing compound metabolism

Sub-pathway: protoheme from protoporphyrin-IX
Step 1 of 1: Ferrochelatase, gene hemH (ECP_0536), UniProt Q0TKG6, EC 4.98.1.1
  heme b + 2 H(+) = protoporphyrin IX + Fe(2+) [RHEA:22584]
  Location: Cytoplasm
  Evidence for the pathway: by sequence model
